MNXR148119: Dolichyl-D-xylosyl-phosphate:protein D-xylosyltransferase

Reaction: dolichyl phosphate (MNXM1107957) + D-Xylosylprotein (MNXM726726) = Protein serine (MNXM728743) + Dolichyl D-xylosyl phosphate (MNXM735390)
Not balanced or not checked.
Compounds:
- dolichyl phosphate (MNXM1107957; chebi:16214), C25H45O4P, charge 0, SMILES CC(C)=CCC/C(C)=C/CC/C(C)=C/CC/C(C)=C\CCC(C)CCOP(=O)(O)O
- D-Xylosylprotein (MNXM726726; seedM:cpd12092), C9H14N2O7*2, charge 0, SMILES [*]NC(=O)[C@H](CO[C@@H]1OC[C@@H](O)[C@H](O)[C@H]1O)NC([*])=O
- Protein serine (MNXM728743; seedM:cpd12044), C4H6N2O3*2, charge 0, SMILES [*]NC(=O)[C@H](CO)NC([*])=O
- Dolichyl D-xylosyl phosphate (MNXM735390; seedM:cpd11821)
EC numbers: 2.4.2.33 (dolichyl-xylosyl-phosphate--protein xylosyltransferase)

The same reaction in each source database:
- ModelSEED rxn11568 (Dolichyl-D-xylosyl-phosphate:protein D-xylosyltransferase; R03356): Dolichyl D-xylosyl phosphate + Protein serine = H+ + Dolichyl phosphate + D-Xylosylprotein
